MNXR168984: tRNA-5-taurinomethyluridine 2-sulfurtransferase

Reaction: L-cysteinyl-[protein] + 5-taurinomethyl-2-thiouridine(34) in tRNA + diphosphate + A + AMP = S-sulfanyl-L-cysteinyl-[protein] + 5-taurinomethyluridine(34) in tRNA + AH2 + ATP
Not balanced or not checked.
Compounds:
- L-cysteinyl-[protein] (MNXM1089926; rheaG:10131)
- 5-taurinomethyl-2-thiouridine(34) in tRNA (MNXM1090362; rheaG:11733)
- diphosphate (MNXM11; chebi:33019), HO7P2, charge -3, SMILES [H]OP(=O)([O-])OP(=O)([O-])[O-]
- A (MNXM35; chebi:13193), H4*, charge 0, SMILES [H][*]([H])([H])[H]
- AMP (MNXM728294; chebi:456215), C10H12N5O7P, charge -2, SMILES NC1=NC=NC2=C1N=CN2[C@@H]1O[C@H](COP(=O)([O-])[O-])[C@@H](O)[C@H]1O
- S-sulfanyl-L-cysteinyl-[protein] (MNXM1090356; rheaG:11726)
- 5-taurinomethyluridine(34) in tRNA (MNXM1090361; rheaG:11732)
- AH2 (MNXM1105763; chebi:17499), H4*, charge 0, SMILES [H][*]([H])([H])[H]
- ATP (MNXM3; chebi:30616), C10H12N5O13P3, charge -4, SMILES NC1=NC=NC2=C1N=CN2[C@@H]1O[C@H](COP(=O)([O-])OP(=O)([O-])OP(=O)([O-])[O-])[C@@H](O)[C@H]1O
EC numbers: 2.8.1.14 (tRNA-5-taurinomethyluridine 2-sulfurtransferase)

The same reaction in each source database:
- Rhea 47040: 5-taurinomethyluridine(34) in tRNA + S-sulfanyl-L-cysteinyl-[protein] + AH2 + ATP = 5-taurinomethyl-2-thiouridine(34) in tRNA + L-cysteinyl-[protein] + A + AMP + diphosphate + H(+)
